Protein: Ulk1 (unc-51 like kinase 1)
Organism: Mus musculus
Source: PhosphoSitePlus regulatory sites
Protein type: Autophagy; EC 2.7.11.1; KINASE; Kinase, protein; Protein kinase, Other; Protein kinase, Ser/Thr (non-receptor)
UniProt: O70405

Modified sites with a known effect (27):
- S56 phosphorylation: NKKNLAKsQTLLGKE | function: protein degradation; ubiquitination | process: autophagy, inhibited | note: mitophagy inhibited; Inhibits glucose induced insulin secretion;  induces dysfunctional mitochondria | PMID 38324636
- K162 acetylation: NPSNIRVkIADFGFA | domain Pkinase | function: enzymatic activity, induced | process: autophagy, induced | PMID 22717509
- R170 methylation: IADFGFArYLQSNMM | domain Pkinase | function: phosphorylation | process: carcinogenesis, induced; autophagy, induced; cell growth, induced | note: induces autophosphorylation at T180 | PMID 35246531
- T180 phosphorylation: QSNMMAAtLCGSPMY | domain Pkinase | function: phosphorylation; enzymatic activity, induced | process: carcinogenesis, induced; autophagy, induced; signaling pathway regulation | PMID 21819378; 35246531
- S224 phosphorylation: GKAPFQAsSPQDLRL | domain Pkinase | process: cell cycle regulation; autophagy, induced; cell growth, induced | PMID 32516310
- S317 phosphorylation: SHLASPPsLGEMPQL | process: autophagy, induced | PMID 21258367
- S405 phosphorylation: HGRTPSPsPTCSSSP | function: molecular association, regulation; phosphorylation; enzymatic activity, induced | process: carcinogenesis, induced; autophagy, induced | protein binding: LC3B (induced); GABARAPL1 (induced) | note: induces phosphorylation of itself at the other site and of BECN1 and ATG13 | PMID 33654220
- S415 phosphorylation: CSSSPSPsGRPGPFS | function: molecular association, regulation; phosphorylation; enzymatic activity, induced | process: carcinogenesis, induced; autophagy, induced | protein binding: LC3B (induced); GABARAPL1 (induced) | note: induces phosphorylation of itself at the other site and of BECN1 and ATG13 | PMID 33654220
- S467 phosphorylation: SAIRRSGsTTPLGFG | process: autophagy, altered | PMID 21205641
- S555 phosphorylation: GLGCRLHsAPNLSDF | function: activity, induced; molecular association, regulation; intracellular localization; enzymatic activity, induced; phosphorylation | process: carcinogenesis, inhibited; autophagy, induced; autophagy, inhibited; autophagy, altered; transcription, altered; signaling pathway regulation | protein binding: 14-3-3 beta (induced); RAB9A (induced) | note: induces mitophagy | PMID 21205641; 21819378; 30332646; 30511961; 32854424; 33528041; 33779513; 34497121; 34598317; 34760883; 35115920; 37184335; 38203804
- T574 phosphorylation: PKLPKPPtDPLGATF | process: autophagy, altered | PMID 21205641
- K606 acetylation: RPLRGSPkLPDFLQR | function: enzymatic activity, induced | process: autophagy, induced | PMID 22717509
- S622 phosphorylation: PLPPILGsPTKAGPS | process: cell cycle regulation; autophagy, induced; cell growth, induced | PMID 32516310
- S629 phosphorylation: SPTKAGPsFDFPKTP | process: cell cycle regulation; autophagy, induced; cell growth, induced | PMID 32516310
- T635 O-GlcNAc: PSFDFPKtPSSQNLL | function: molecular association, regulation | protein binding: AMPKA1 (induced) | PMID 28903979
- T635 phosphorylation: PSFDFPKtPSSQNLL | process: cell cycle regulation; autophagy, induced; cell growth, induced | PMID 32516310
- S637 phosphorylation: FDFPKTPsSQNLLTL | process: cell cycle regulation; autophagy, induced; cell growth, induced; autophagy, altered | PMID 21205641; 32516310
- S638 phosphorylation: DFPKTPSsQNLLTLL | process: cell cycle regulation; autophagy, induced; cell growth, induced | PMID 32516310
- T653 phosphorylation: ARQGVVMtPPRNRTL | process: cell cycle regulation; autophagy, induced; cell growth, induced | PMID 32516310
- T754 O-GlcNAc: SPAPVVFtVGSPPSG | function: molecular association, regulation | protein binding: AMPKA1 (induced) | PMID 28903979
- S757 phosphorylation: PVVFTVGsPPSGATP | function: molecular association, regulation; enzymatic activity, inhibited | process: autophagy, induced; autophagy, inhibited; transcription, inhibited; signaling pathway regulation; transcription, altered | protein binding: ATG13 (disrupted); AMPKA1 (disrupted) | note: inhibits transcription factors pc-FOS and p-JNK1/2; PI3K-AKT-MTOR-ULK1 signaling | PMID 21258367; 25361081; 29196462; 32912901; 33528041; 34695513; 34749750; 35805144; 36099296; 36799069
- S774 phosphorylation: STRTRMFsVGSSSSL | process: signaling pathway regulation | note: signaling for autophagy regulation | PMID 21819378
- S777 phosphorylation: TRMFSVGsSSSLGST | process: autophagy, induced | PMID 21258367
- S913 phosphorylation: KVAELLSsGLQTAID | domain DUF3543 | process: cell cycle regulation; autophagy, induced | PMID 34778891
- S983 phosphorylation: TAERLILsHAVQMVQ | domain DUF3543 | process: cell cycle regulation; autophagy, induced; cell growth, induced | PMID 32516310
- S991 phosphorylation: HAVQMVQsAALDEMF | domain DUF3543 | process: cell cycle regulation; autophagy, induced; cell growth, induced | PMID 32516310
- S1047 phosphorylation: RRLSALLsGVYA___ | domain DUF3543 | process: signaling pathway regulation | note: Hsp90-Cdc37-to-Ulk1-to-Atg13 pathway | PMID 21855797
